lipopolysaccharide biosynthetic protein LpxO1 (lpxO1, PA4512)

Organism: Pseudomonas aeruginosa PAO1
Location: Cytoplasmic Membrane
General function: lipid A biosynthetic process, peptidyl-amino acid modification
Specific function: dioxygenase activity